# Methallenestrilphenol
KEGG compound C14719
Also called: N-3-(6-Hydroxy-2-naphthyl)-2,2-dimethylpentanoic acid; alpha,alpha-Dimethyl-beta-ethylallenolic acid; beta-Ethyl-6-hydroxy-alpha,alpha-dimethyl-2-naphthalenepropanoic acid

Properties
Formula: C17H20O3
Exact mass: 272.1412
Mol weight: 272.34

Cross-references
CAS: 15372-37-9
PubChem: 17395718
NIKKAJI: J156.566D
